IL-4 signaling pathway
Danio rerio pathway, WikiPathways WP1376
This pathway was inferred from Homo sapiens pathway WP395(r28126)] with a 66% conversion rate.
Classified as: interleukin-4 signaling pathway

IL-4 is a glycoprotein which is composed of 129 amino acids and has a molecular weight of 20kDa. IL-4 and IL-13 are produced by CD4+ cells and exhibit significant functional overlap.

Steps of the pathway:
- IL4R (il4r.1) is linked to D
- IL4R (il4r.1) -> jak1
- IL4R (il4r.1) -> LOC566983 (stat6)
- jak1 -> IL4R (il4r.1)
- jak1 is linked to LOC566983 (stat6)
- jak1 -> LOC566983 (stat6)
- LOC566983 (stat6) -> LOC559103 (inpp5d)
- LOC566983 (stat6) -> LOC566983 (stat6)
- LOC566983 (stat6) is linked to LOC566983 (stat6)
- DOK2 -> rasa1 (rasa1a)
- D -> DOK2
- D is linked to D
- FES -> pik3r2
- FES -> LOC559281 (irs1)
- LOC559281 (irs1) -> pik3r2
- JAK3 -> IL2RG
- JAK3 -> FES
- JAK3 is linked to JAK3
- IRS2 -> LOC557176 (pik3r1)
- IRS2 -> grb2 (grb2b)
- prkcz is linked to CY -> PM
- CY -> PM -> prkcz (dashed line)
- ptpn6 is linked to ptpn6
- LOC563639 (shc1) -> LOC559103 (inpp5d)
- LOC563639 (shc1) -> plcg1
- ptpn11 (ptpn11a) -> IRS2
- D -> stam
- BAD (badb) -> bcl2l (bcl2l1)
- D -> rela
- adrbk2 (grk3) -> CXCR4
- ptk2.1 (ptk2ab) -> CXCR4
- prkci -> prkci (dashed line)
- PRKCD (prkcda) -> PRKCD (prkcda) (dashed line)
- LOC557337 (prkd3) -> LOC557337 (prkd3) (dashed line)
- pawrl -> prkcz
- NFKB1 -> NFKB1 (dashed line)
- stat1a -> crebbpb
- crebbpb -> LOC566983 (stat6)
- LOC566983 (stat6) -> HIST2H3C
- LOC566983 (stat6) -> rela
- LOC566983 (stat6) -> NFKB1
- LOC566983 (stat6) -> ets1a
- ep300a -> HIST2H3C

Also drawn, without a connecting line: SOS1; Gene Symbol

Gene products (56): ptk2ab, ptpn6, pawr, pik3r2, pik3r1, prkcda, il13ra1, dok2, il4r.1, stat5a, nfkb1, stat6, cbl, bcl2l1, LOC792354, prkd3, pik3cd, shc1, plcg1, inpp5d, ep300a, stat1a, src, elk1, mapk11, jak3, mapk14a, ptpn11a, crebbpb, rela, il4, hist2h3c, lck, stam, fynb, badb, socs1a, jak2b, mapk1, sos1, mapk3, prkcz, jak1, ncf1, prkci, grk3, tyk2, spi1b, rasa1a, fes, rps6kb1b, grb2b, ets1, pik3ca, atf2, irs1

Diagram labels: CY -> PM; Accession Number: NetPath 16; CY -> NU; Receptor; Ligand; Molecule in the pathway; Proteins in a complex interaction; Enzyme complex; Molecular association; (Protein-protein interaction); Reaction through unknown mechanisms/molecules; Autophosphorylation; Acetylation; Deacetylation; Glycosylation; Methylation; Demethylation; Palmitoylation; Phosphorylation; Dephosphorylation; Proteolytic cleavage; Sumoylation; Desumoylation; Ubiquitination; Deubiquitination; Activation; Inhibition; Recruitment; Control; Translocation; Cytoplasm; Extracellular; Endosome; Endoplasmic reticulum; Golgi apparatus; Mitochondrion; Nucleus; Plasma membrane